IC 87114
organism not stated, Comparative Toxicogenomics Database, MeSH C477872

IC 87114 results in decreased susceptibility to protein:
- CSF2 (PMID 22315502)

IC 87114 results in decreased activity of protein:
- PIK3CD (PMID 22315502)
